Text mining of the figure suggests these Homo sapiens genes: IL37, IL23A, IL2, IL12A, IL12B, IL27, JAK1, JAK2, JAK3, TYK2, SOAT1, STAT1, STAT2, STAT3, STAT4, STAT6, STAT5A, STAT5B, FOS, FOSB, JUN, JUNB, JUND, FOSL1, FOSL2, IL18R1, IL10

Caption: The JAK/STAT signaling pathway. Signals from extracellular cytokines are transmitted to the cell nucleus via the JAK/STAT signaling pathway. The transmembrane receptor of a cytokine binds to it and activates receptor associated JAKs, which phosphorylate STAT proteins. The transcription of the target genes is modulated by activated STAT proteins, which migrate into the cell nucleus as homo- or heterodimers [12,13]
Paper: Influence of STAT4 Genetic Variants and Serum Levels on Multiple Sclerosis Occurrence in the Lithuanian Population. Akvile Bruzaite, et al. J Clin Med. 2024 Apr;13(8). PMC11050845, F1
Pathway figure: JAK/STAT signaling pathway
